MNXR172964: glucuronosyltransferase

Reaction: UDP (MNXM1102128) + p-Nitrophenyl-beta-D-glucuronide (MNXM739320) = UDP-alpha-D-glucuronate (MNXM1104890) + H(+) (MNXM1) + 4-nitrophenol (MNXM526)
Mass and charge balanced.
Compounds:
- UDP (MNXM1102128; chebi:58223), C9H11N2O12P2, charge -3, SMILES O=C1C=CN([C@@H]2O[C@H](COP(=O)([O-])OP(=O)([O-])[O-])[C@@H](O)[C@H]2O)C(=O)N1
- p-Nitrophenyl-beta-D-glucuronide (MNXM739320; sabiorkM:18853), C12H13NO9, charge 0, SMILES O=C(O)C1OC(OC2=CC=C([N+](=O)[O-])C=C2)C(O)C(O)C1O
- UDP-alpha-D-glucuronate (MNXM1104890; chebi:58052), C15H19N2O18P2, charge -3, SMILES O=C1C=CN([C@@H]2O[C@H](COP(=O)([O-])OP(=O)([O-])O[C@H]3O[C@H](C(=O)[O-])[C@@H](O)[C@H](O)[C@H]3O)[C@@H](O)[C@H]2O)C(=O)N1
- H(+) (MNXM1; mnx:PROTON), H, charge 1, SMILES [H+]
- 4-nitrophenol (MNXM526; chebi:57917), C6H4NO3, charge -1, SMILES O=[N+]([O-])C1=CC=C([O-])C=C1
EC numbers: 2.4.1.17 (glucuronosyltransferase)

The same reaction in each source database:
- SABIO-RK 15196: UDPglucuronate + p-Nitrophenol = UDP + p-Nitrophenyl-beta-D-glucuronide
